# hsa-miR-4276

Organism: Homo sapiens
Source: miRTarBase
Content: experimentally tested microRNA to target interactions; genes are those of the organism named

Weak evidence from HITS-CLIP, PMID 19536157 (4):
KLK2, PYROXD1, TFAP2B, TRAF1

Weak evidence from HITS-CLIP, PMID 23313552 (1):
KHDC4

Weak evidence from HITS-CLIP, PMID 23824327 (17):
FOXP1, ZNF587B, SOS2, RBMS2, PHACTR2, DENND2C, ATG2A, RCAN1, ATP8B3, RAET1E, HYPK, ABHD17B, COLEC12, LSM14A, HS3ST1, NOTCH2NLA, ABLIM1

Weak evidence from HITS-CLIP, PMID 27418678 (1):
- HNRNPH1 (heterogeneous nuclear ribonucleoprotein H1)

Weak evidence from HITS-CLIP, PMID 28735896 (2):
LGALS8 TP53

Weak evidence from PAR-CLIP, PMID 20371350 (6):
- DNAJC8 (DnaJ heat shock protein family (Hsp40) member C8)
- NCMAP (non-compact myelin associated protein)
- NPTX1 (neuronal pentraxin 1)
- OBI1 (ORC ubiquitin ligase 1)
- SOX4 (SRY-box transcription factor 4)
- VCF1 (VCP nuclear cofactor family member 1)

Weak evidence from PAR-CLIP, PMID 21572407 (6):
- ZNF805 (zinc finger protein 805)
- SLC16A9 (solute carrier family 16 member 9)
- BAZ2B (bromodomain adjacent to zinc finger domain 2B)
- RAB23 (RAB23, member RAS oncogene family)
- VPS37A (VPS37A subunit of ESCRT-I)
- CCT6A (chaperonin containing TCP1 subunit 6A)

Weak evidence from PAR-CLIP, PMID 22012620 (7):
KLRD1, AKAP17A, ANKRD42, ABCD2, JARID2, CERT1, MYO3A

Weak evidence from PAR-CLIP, PMID 22100165 (3):
HHLA2, MACIR, CDK19

Weak evidence from PAR-CLIP, PMID 22291592 (1):
SLC12A7

Weak evidence from PAR-CLIP, PMID 23446348 (3):
LDHA, IP6K1, NAA15

Weak evidence from PAR-CLIP, PMID 23592263 (31):
AAR2, ALDH9A1, AP1S1, ATL3, BTBD3, CDKN1B, DENND5B, DYNLL2, EOGT, FYTTD1, KIF2C, KPNA2, MYLK, NRG4, NUFIP2, RAB31, RBM38, RNF217, SESN3, SLC22A23, SP1, SPART, SUMO1, TACR3, THBS1,
TMOD3, TNRC6A, UBN2, WIPF2, YWHAE, ZFYVE26

Weak evidence from PAR-CLIP, PMID 24398324 (2):
STARD13 FZD6

Weak evidence from PAR-CLIP, PMID 26701625 (7):
TOR2A PHLDA1 FXR1 NHERF1 GLG1 PPARD EIF2S3

Weak evidence from PAR-CLIP, PMID 27292025 (2):
ISCU GDE1
